Organism: Pseudomonas aeruginosa PAO1
Location: Cytoplasmic
General function: cellular amino acid metabolic process, oxoacid metabolic process, metabolic process
Specific function: transferase activity, transferring acyl groups

Reactions
2-Keto-3-methyl-valerate + BCAA-dehydrogenase-lipoyl => BCAA-dehydrogenase-2MB-DH-lipoyl + Carbon dioxide

Gene Ontology
Function: transferase activity, transferring acyl groups
Process: cellular amino acid metabolic process; oxoacid metabolic process; metabolic process

Protein: branched-chain alpha-keto acid dehydrogenase (lipoamide component) dihydrolipoamide branched chain transacylase (bkdB, PA2249)